Hedgehog signalling pathway
Hedgehogs: la dolce vita. Workshop on Hedgehog-Gli Signaling in Cancer and Stem Cells. David J Robbins, et al. EMBO Rep. 2007 May;8(5):451-455. PMC1866211, Figure 1

The Hedgehog signalling pathway. Positive regulators of the Hedgehog (Hh) pathway are shown in green, whereas negative regulators are shown in red. Although many of the components seem to have both positive and negative activities under different conditions, the component is colour-coded according to its predominant activity. Components of the pathway that do not seem to be conserved between Drosophila and mammals are shown in ovals. This figure is intended to summarize the key concepts about Hh signalling discussed at this workshop, and is not intended to represent all the known components of the pathway. Akt; cellular homologue of the transforming gene of the AKT8 provirus; β-TrCP; β-transducin repeat-containing protein; CDK11; cyclin-dependent kinase 11; Ci, Cubitus interruptus; CK1, casein kinase 1; COPI, coat protein 1; Cos2, Costal2; Cul, Cullin; Debra, determiner of breaking down of Ci activator; Fu, Fused; GSK3, glycogen synthase kinase 3; HIB, Hh-inducible BTB protein; HIP, Hh-interacting protein; HMGCoA, 3-hydroxy-3-methyl-glutaryl-CoA; HSPG, heparan sulphate proteoglycan; IFT, intraflagellar transport; Ihogs, Interference Hedgehogs; Itch, Itchy homologue E3 ubiquitin protein ligase; Numb, protein involved in asymmetric cell division; PITSTRE, a family of protein kinases containing this conserved sequence within its active site; PKA, protein kinase A; pp2A, protein phosphatase 2A; Ptc, Patched; Ras, monomeric G-protein; Ren, a gene that is upregulated by retinoic acid, epidermal growth factor and nerve growth factor; Shf, Shifted; Slimb, supernumerary limbs; Smo, Smoothened; SPOP, speckle-type POZ protein; SREBP, sterol regulatory element-binding protein; Su(fu), Suppressor of Fused; Sulft1, Sulfateless 1.

Candidate Homo sapiens genes, from OCR of the figure and alias matching: REN, CUL1, SPOP, CUL3
